Shin2016 - Unveiling Hidden Dynamics of Hippo Signalling (BioModels BIOMD0000000832)

Organism: Homo sapiens
Publication: PMID 27527217
Annotated as: NCIT:C38834, NCIT:C38981, GO:0035329

This is a mathematical model describing Hippo signalling pathway activity. It includes descriptions of crosstalk with the Akt and ERK MAPK pathways; crosstalk activity is described using complex regulatory mechanisms comprised of competitive protein-protein interactions and phosphorylation mediated feedback loops.

Compartments: compartment (size 1)

Species
- Akt: initial 200; PR:000029189
- RASSF1A: initial 1.77; NCIT:C60667
- MST2: initial 0.2; NCIT:C131221
- dMST2: initial 350; NCIT:C131221
- aMST2: initial 185.6; NCIT:C131221
- aMST2uRASSF1A: initial 113.9; NCIT:C131221; NCIT:C60667
- MST2uRASSF1A: initial 0.23; NCIT:C60667; NCIT:C131221
- iMST2: initial 0; NCIT:C131221
- iRaf1uiMST2: initial 200; UniProt P04049 RAF1; NCIT:C131221
- aLATS1: initial 192.2; PR:000009686
- LATS1: initial 7.8; PR:000009686
- iRaf1: initial 750; UniProt P04049 RAF1
- Raf1: initial 0; UniProt P04049 RAF1
- aRaf1: initial 0; UniProt P04049 RAF1
- ipRaf1: initial 0; UniProt P04049 RAF1
- RasGDP: initial 300; NCIT:C25784
- RasGTP: initial 0; NCIT:C25784
- ERK: initial 3000; UniProt P27361 MAPK3
- ppERK: initial 0; UniProt P27361 MAPK3
- pAkt: initial 0; PR:000029189

Reactions
1. v1 (phosphorylation): Akt => pAkt
   rate = compartment * Function_for_v1(kc_11, aEGFR, Akt, Km_11)
2. v2: pAkt => Akt
   rate = compartment * Function_for_v2(V_11, pAkt, Km_12)
3. v3 (phosphorylation): Akt => pAkt
   modifier: RasGTP (raises the rate)
   rate = compartment * Function_for_v3(kc_12, Akt, RasGTP, Km_13)
4. v4: aMST2 => MST2
   rate = compartment * Function_for_v4(V_21, aMST2, Km_21)
5. v5: iMST2 => MST2
   rate = compartment * Function_for_v5(V_22, iMST2, Km_22)
6. v6: 2 MST2 => dMST2
   rate = compartment * Function_for_v6(ka_21, MST2)
   NCIT:C19901
7. v7: MST2 + RASSF1A <=> MST2uRASSF1A
   rate = compartment * Function_for_v7(ka_22, MST2, RASSF1A, kd_21, MST2uRASSF1A)
8. v8 (phosphorylation): MST2 => iMST2
   modifier: pAkt (raises the rate)
   rate = compartment * Function_for_v8(kc_21, MST2, pAkt, Km_23)
9. v9: dMST2 => 2 aMST2
   rate = compartment * Function_for_v9(kd_31, dMST2)
10. v10: aMST2 + RASSF1A <=> aMST2uRASSF1A
   rate = compartment * Function_for_v10(ka_41, aMST2, RASSF1A, kd_41, aMST2uRASSF1A)
11. v11: MST2uRASSF1A => aMST2uRASSF1A
   rate = compartment * Function_for_v11(V_51, MST2uRASSF1A, Km_51)
12. v12: iMST2 + iRaf1 <=> iRaf1uiMST2
   rate = compartment * Function_for_v12(ka_71, iMST2, iRaf1, kd_71, iRaf1uiMST2)
13. v13: aLATS1 => LATS1
   rate = compartment * Function_for_v13(V_81, aLATS1, Km_81)
14. v14: LATS1 => aLATS1
   modifier: aMST2 (raises the rate)
   rate = compartment * Function_for_v14(kc_81, aMST2, LATS1, Km_82)
15. v15: LATS1 => aLATS1
   modifier: aMST2uRASSF1A (raises the rate)
   rate = compartment * Function_for_v15(kc_82, aMST2uRASSF1A, LATS1, Km_83)
16. v16 (phosphorylation): Raf1 => iRaf1
   rate = compartment * Function_for_v16(V_91, Raf1, Km_91)
17. v17 (phosphorylation): Raf1 => iRaf1
   modifier: aLATS1 (raises the rate)
   rate = compartment * Function_for_v17(kc_91, aLATS1, Raf1, Km_92)
18. v18: iRaf1 => Raf1
   modifier: RasGTP (raises the rate)
   rate = compartment * Function_for_v18(kc_92, iRaf1, RasGTP, Km_93)
19. v19: aRaf1 => Raf1
   rate = compartment * Function_for_v19(V_101, aRaf1, Km_101)
20. v20 (phosphorylation): Raf1 => aRaf1
   rate = compartment * Function_for_v20(V_102, Raf1, Km_102)
21. v21: ipRaf1 => aRaf1
   rate = compartment * Function_for_v21(V_111, ipRaf1, Km_111)
22. v22: aRaf1 => ipRaf1
   modifier: ppERK (raises the rate)
   rate = compartment * Function_for_v22(kc_112, aRaf1, ppERK, Km_112)
23. v23: RasGDP => RasGTP
   rate = compartment * Function_for_v23(kc_121, aEGFR, RasGDP, Km_121)
   GO:1904477
24. v24: RasGTP => RasGDP
   rate = compartment * Function_for_v24(V_121, RasGTP, Km_122)
   GO:1904476
25. v25: ERK => ppERK
   modifier: aRaf1 (raises the rate)
   rate = compartment * Function_for_v25(kc_131, aRaf1, ERK, Km_131)
26. v26: ppERK => ERK
   rate = compartment * Function_for_v26(V_131, ppERK, Km_132)

Rules and equations
- aMST2_norm = (aMST2 + aMST2uRASSF1A) / (Metabolite_4 + Metabolite_5)
- ppERK_norm = ppERK / ModelValue_53
- pAkt_norm = pAkt / ModelValue_51

Functions
- Function_for_v25(kc131, aRaf1, ERK, Km131) = kc131 * aRaf1 * ERK / (Km131 + ERK)
- Function_for_v2(V11, pAkt, Km12) = V11 * pAkt / (Km12 + pAkt)
- Function_for_v26(V131, ppERK, Km132) = V131 * ppERK / (Km132 + ppERK)
- Function_for_v18(kc92, iRaf1, RasGTP, Km93) = kc92 * iRaf1 * RasGTP / (Km93 + iRaf1)
- Function_for_v1(kc11, aEGFR, Akt, Km11) = kc11 * aEGFR * Akt / (Km11 + Akt)
- Function_for_v24(V121, RasGTP, Km122) = V121 * RasGTP / (Km122 + RasGTP)
- Function_for_v19(V101, aRaf1, Km101) = V101 * aRaf1 / (Km101 + aRaf1)
- Function_for_v11(V51, MST2uRASSF1A, Km51) = V51 * MST2uRASSF1A / (Km51 + MST2uRASSF1A)
- Function_for_v20(V102, Raf1, Km102) = V102 * Raf1 / (Km102 + Raf1)
- Function_for_v16(V91, Raf1, Km91) = V91 * Raf1 / (Km91 + Raf1)
- Function_for_v3(kc12, Akt, RasGTP, Km13) = kc12 * Akt * RasGTP / (Km13 + Akt)
- Function_for_v22(kc112, aRaf1, ppERK, Km112) = kc112 * aRaf1 * ppERK / (Km112 + aRaf1)
- Function_for_v23(kc121, aEGFR, RasGDP, Km121) = kc121 * aEGFR * RasGDP / (Km121 + RasGDP)
- Function_for_v7(ka22, MST2, RASSF1A, kd21, MST2uRASSF1A) = ka22 * MST2 * RASSF1A - kd21 * MST2uRASSF1A
- Function_for_v15(kc82, aMST2uRASSF1A, LATS1, Km83) = kc82 * aMST2uRASSF1A * LATS1 / (Km83 + LATS1)
- Function_for_v8(kc21, MST2, pAkt, Km23) = kc21 * MST2 * pAkt / (Km23 + MST2)
- Function_for_v4(V21, aMST2, Km21) = V21 * aMST2 / (Km21 + aMST2)
- Function_for_v10(ka41, aMST2, RASSF1A, kd41, aMST2uRASSF1A) = ka41 * aMST2 * RASSF1A - kd41 * aMST2uRASSF1A
- Function_for_v12(ka71, iMST2, iRaf1, kd71, iRaf1uiMST2) = ka71 * iMST2 * iRaf1 - kd71 * iRaf1uiMST2
- Function_for_v5(V22, iMST2, Km22) = V22 * iMST2 / (Km22 + iMST2)
- Function_for_v6(ka21, MST2) = ka21 * MST2^2
- Function_for_v14(kc81, aMST2, LATS1, Km82) = kc81 * aMST2 * LATS1 / (Km82 + LATS1)
- Function_for_v21(V111, ipRaf1, Km111) = V111 * ipRaf1 / (Km111 + ipRaf1)
- Function_for_v13(V81, aLATS1, Km81) = V81 * aLATS1 / (Km81 + aLATS1)
- Function_for_v17(kc91, aLATS1, Raf1, Km92) = kc91 * aLATS1 * Raf1 / (Km92 + Raf1)
- Function_for_v9(kd31, dMST2) = kd31 * dMST2

Parameters
kc_121 = 0.2061; V_121 = 1027; kc_11 = 0.001149; kc_12 = 0.717; V_11 = 0.08687; kc_92 = 0.9203; V_91 = 2.071; V_102 = 317.3; V_101 = 994.8; kc_131 = 5.342; V_131 = 995.3; Km_132 = 151
Km_23 = 0.0008313; Km_22 = 816.2; kd_71 = 0.0004886; kd_31 = 0.6117; Km_21 = 427.3; kd_21 = 0.113; kd_41 = 1.226; Km_51 = 6.708; Km_82 = 3961; Km_83 = 22.26; Km_81 = 0.08503; Km_112 = 207.1
Km_111 = 0.07678; Km_121 = 120.5; Km_122 = 297.2; Km_11 = 51.21; Km_13 = 0.744; Km_12 = 0.01497; Km_93 = 0.9015; Km_91 = 0.8821; Km_102 = 3.197; Km_101 = 457.5; Km_131 = 0.03676; Km_92 = 10.68
kc_21 = 6684; V_22 = 7511; ka_71 = 28.12; ka_21 = 4472; V_21 = 1414; ka_22 = 0.0684; ka_41 = 0.4237; V_51 = 0.0005688; kc_81 = 6189; kc_82 = 0.000293; V_81 = 2261; kc_112 = 0.002742
V_111 = 254.7; kc_91 = 0.1177; aEGFR = 500; pAkt_max = 200; aMST2_max = 94.8; ppERK_max = 226.84; Metabolite_4 (Initial for aMST2) = 185.6; Metabolite_5 (Initial for aMST2uRASSF1A) = 113.9; ModelValue_51 (Initial for pAkt_max) = 200; ModelValue_53 (Initial for ppERK_max) = 226.84

Initial assignments
- Metabolite_4 = aMST2
- Metabolite_5 = aMST2uRASSF1A
- ModelValue_51 = pAkt_max
- ModelValue_53 = ppERK_max